TOA2 (SGD:S000001541)
Organism: Saccharomyces cerevisiae S288C
Type: Gene Ontology causal activity model

Annotated activities:
- TOA2 acts in transcription initiation at RNA polymerase II promoter [PMID 7862117]
- TOA2 acts in RNA polymerase II preinitiation complex assembly [PMID 15132995]
Other statements:
- TOA2 (contributes to TBP-class protein binding) [PMID 7604282]
- TOA2 (part of transcription factor TFIIA complex) [PMID 7862117]